MFAP1: innate immunity interactions
Curated in InnateDB. Organism: Homo sapiens.

E2F1 physically associates with MFAP1 promoter (physical association; MFAP1 DNA). chromatin immunoprecipitation assay, epithelial cell, breast adenocarcinoma cell line, PMID 24290378
SUZ12 physically associates with MFAP1 (physical association; MFAP1 DNA). anti bait coimmunoprecipitation, epithelial cell, prostate gland, PMID 24457600